IGFBP2 (Homo sapiens): relations recorded in Comparative Toxicogenomics Database
Pathway Commons computed the links between genes from records about chemicals. Many just mean that two genes share a chemical or a treatment in the cited papers.

IGFBP2 has its expression controlled by INS [PMID 28628672]; NOG [PMID 27188386]; TGFB1 [PMID 30165855].
IGFBP2 has its state changed by ABCC1 [PMID 12018890, 23052202, 26598702]; ADCYAP1 [PMID 15809018, 19926922]; ADCYAP1R1 [PMID 15809018, 19926922]; ADIPOQ [PMID 15809018, 19081562]; AKR1C3 [PMID 15809018, 19010312, 20036328]; AKR1C4 [PMID 15809018, 21570127]; AQP9 [PMID 15336539, 16968895, 19100828, 23563754, 25953102, 26598702]; BMP15 [PMID 15809018, 22366471]; BMP2 [PMID 15809018, 20639315, 23313114]; CGA [PMID 15809018, 19501113, 20378682, 20926582, 22451503]; CGB3 [PMID 8263139, 15809018, 16085667, 18191855, 18832102, 19368227 and 13 more]; CGB5 [PMID 8263139, 15809018, 16085667, 18191855, 18832102, 19368227 and 13 more]; CGB8 [PMID 8263139, 15809018, 16085667, 18191855, 18832102, 19368227 and 13 more]; COMT [PMID 15288375, 15809018]; CRH [PMID 15809018, 17170093]; CSF3 [PMID 22940758, 26598702]; CX3CL1 [PMID 15809018, 18292196]; CYP11A1 [PMID 11502818, 15809018, 15819722]; CYP19A1 [PMID 9435150, 15809018, 16024248, 16030167, 16054388, 16569475 and 4 more]; CYP1A1 [PMID 15809018, 31374317]; CYP2C19 [PMID 9714305, 15809018]; ESR1 [PMID 15809018, 16061840]; ESRRA [PMID 15809018, 20351196]; F2 [PMID 15809018, 22207716]; F2R [PMID 15809018, 22207716].
IGFBP2 has its state changed by F2RL3 [PMID 15809018, 22207716]; FGF8 [PMID 15809018]; FGF9 [PMID 15809018, 22798350, 22872763]; FSHB [PMID 8263139, 15809018, 17028438, 17099214, 17656051, 18325989 and 23 more]; GDF9 [PMID 15809018, 22366471]; GNRH1 [PMID 15809018, 19261682]; GSTA1 [PMID 15809018, 23650189]; GSTA3 [PMID 15809018, 18426392, 23650189]; HSD17B1 [PMID 15809018, 16054388, 18855374]; HSD17B12 [PMID 15809018, 16166196, 17280614, 17641292]; HSD17B2 [PMID 15809018, 16054388]; HSD17B4 [PMID 15809018, 16054388]; HSD17B7 [PMID 15809018, 16054388]; HSD3B1 [PMID 15809018, 16054388]; IGF1 [PMID 15809018, 17656051, 19081562, 21239528, 21315524, 21885231 and 4 more]; IGF2 [PMID 15809018, 24055520]; LEP [PMID 15809018, 19849856]; LEPR [PMID 15809018, 19849856]; LHB [PMID 8263139, 15809018, 16740971, 17154301, 19394185, 19617652 and 9 more]; NAMPT [PMID 15809018, 23315983]; NOG [PMID 15809018, 20639315]; NR5A1 [PMID 15809018, 20045459]; PAEP [PMID 15809018, 15852231]; PAPPA [PMID 15809018, 20130263]; POMC [PMID 15809018, 19489000, 21332028].
IGFBP2 has its state changed by PRL [PMID 2943108, 12650681, 15809018]; RAD50 [PMID 15809018, 21520325]; SLC2A1 [PMID 17064664, 26598702]; SMAD2 [PMID 15809018]; SMAD3 [PMID 15809018]; SULT1E1 [PMID 15809018]; TGFB1 [PMID 15809018, 18511507, 18635743]; TNF [PMID 15809018, 16030167, 16891052, 19092986]; VIP [PMID 15809018, 19926922].
IGFBP2 is affected by 17alpha-ethynylestradiol [PMID 15817916]; 17beta-estradiol [PMID 15809018, 19619570, 21185374, 25878060, 26945725, 30165855 and 1 more]; 17beta-hydroxy-5alpha-androstan-3-one [PMID 16368782]; 2,2',4,4',5,5'-hexachlorobiphenyl [PMID 20638727, 31923581]; 2,2',5,5'-tetrachlorobiphenyl [PMID 36804509]; 2,3,7,8-tetrachlorodibenzodioxine [PMID 19619570, 20106945, 21215274, 26290441, 33956508, 36370075]; 3-isobutyl-1-methyl-7H-xanthine [PMID 28628672]; 5-aza-2'-deoxycytidine [PMID 21095227]; Aflatoxin B2 alpha [PMID 30157460]; Arsenic Trioxide [PMID 15070760, 15761015, 26598702, 27430728]; Enterolactone [PMID 19167446]; Lactic Acid [PMID 30851411]; N-acetyl-L-cysteine [PMID 26138014]; Nicotine [PMID 23825647]; RU 58668 [PMID 15868441]; Resveratrol [PMID 12002526, 12569576]; Rosiglitazone [PMID 25572481]; Selenium [PMID 19244175]; Vitamin E [PMID 19244175]; acrylamide [PMID 32763439, 35032568]; aflatoxin B1 [PMID 20106945, 21632981, 21641981, 23052194, 25378103, 30157460]; all-trans-retinoic acid [PMID 15498508, 17218384, 33167477]; antimycin A [PMID 33512557]; arsenite(3-) [PMID 23974009]; atrazine [PMID 22378314].
IGFBP2 is affected by azoxystrobin [PMID 33512557]; benzo[a]pyrene [PMID 15034205, 20106945, 20127859, 21632981, 21839799, 22316170 and 4 more]; benzo[a]pyrene diol epoxide I [PMID 20382639]; benzo[e]pyrene [PMID 30157460]; bicalutamide [PMID 10604720, 16368782]; bisphenol A [PMID 27685785, 30816183, 32145629, 34947998, 35192832, 37105096]; cadmium atom [PMID 29741670]; cadmium dichloride [PMID 26138014]; chloropicrin [PMID 26352163, 28476498]; cisplatin [PMID 27392435, 27594783]; coumestrol [PMID 19167446]; curcumin [PMID 27430728]; cyclosporin A [PMID 20106945, 25562108, 27989131]; deguelin [PMID 33512557]; dexamethasone [PMID 25047013, 28628672]; diethylstilbestrol [PMID 15171707, 15766595]; dioxygen [PMID 24236059]; dorsomorphin [PMID 27188386]; ellagic acid [PMID 12002526]; fenpyroximate [PMID 33512557]; flutamide [PMID 16368782]; hexachlorobenzene [PMID 31923581]; hydrogen peroxide [PMID 32949572]; indometacin [PMID 28628672]; ivermectin [PMID 32959892].
IGFBP2 is affected by lycopene [PMID 17337101]; methapyrilene [PMID 30157460]; nickel atom [PMID 25583101]; ozone [PMID 23033980]; perfluorooctane-1-sulfonic acid [PMID 31923581]; perfluorooctanoic acid [PMID 31923581]; picoxystrobin [PMID 33512557]; progesterone [PMID 15809018, 18070364]; pyrimidifen [PMID 33512557]; quercetin [PMID 21632981]; rotenone [PMID 33512557]; silicon dioxide [PMID 23806026]; sodium arsenate [PMID 12727804]; sodium arsenite [PMID 12727804, 17350061, 17451858, 34032870]; sodium tungstate [PMID 26164860]; sunitinib [PMID 31533062]; tamibarotene [PMID 15498508]; tebufenpyrad [PMID 33512557]; temozolomide [PMID 31758290]; tert-butyl hydroperoxide [PMID 15336504]; testosterone [PMID 15817916, 16368782]; thapsigargin [PMID 22378314]; thimerosal [PMID 27188386]; triclosan [PMID 30510588]; troglitazone [PMID 25572481].
IGFBP2 is affected by tunicamycin [PMID 22378314]; valproic acid [PMID 17292431, 17963808, 19101580, 21318169, 23179753, 25979313 and 3 more]; vemurafenib [PMID 27169980].